Bridging the gap between high-throughput genetic and transcriptional data reveals cellular pathways responding to alpha-synuclein toxicity
Bridging the gap between high-throughput genetic and transcriptional data reveals cellular pathways responding to alpha-synuclein toxicity. Esti Yeger-Lotem, et al. Nat Genet. ;41(3):316-323. PMC2733244, F2

A. A network connecting genetic and transcriptional data of STE5 deletion strain via paths of length ≤ 3 edges finds 193 nodes and 778 edges.B. The network created by ResponseNet connects the genetic and transcriptional data of STE5 deletion strain via 23 intermediary nodes and 96 edges. Higher ranked nodes, as determined by ResponseNet, appear in darker shades of blue and include core components of the pheromone response pathway. Ste5 itself, marked by a red circle, is ranked ninth among the top predicted proteins.C. The highly-ranked part of the network created by ResponseNet upon connecting genetic hits, to DNA damage signature genes identified in yeast treated with the DNA damaging agent MMS. The highest ranking intermediate nodes predicted by ResponseNet include core components of the DNA damage response pathway. The complete network appears in .Each node represents either a protein or a gene, and edges represent protein-protein, metabolic, and protein-DNA interactions. The darkness of an edge increases with the amount of flow it carries. Differentially expressed genes are labeled with a suffix of g+ for up- and g- for down-regulation. Networks were visualized using Cytoscape.

Possible Homo sapiens genes, matched automatically to the figure's text: RFC5, RFC2, RFC3, RFC4, RFX1, FAR1, CLN3, XBP1
Possible Mus musculus genes, matched automatically to the figure's text: Rfc5, Rfc2, Rfc3, Rfc4, Rad17, Rfx1, Far1, Cln3, Xbp1
